Pathway figure: Novel 3-O-Alpha-d-Galactosyl-Alpha-l-Arabinofuranosidase for the Assimilation of Gum Arabic Arabinogalactan Protein in Bifidobacterium longum subsp. longum
Paper: Novel 3-O-α-d-Galactosyl-α-l-Arabinofuranosidase for the Assimilation of Gum Arabic Arabinogalactan Protein in Bifidobacterium longum subsp. longum. Yuki Sasaki, et al. Appl Environ Microbiol. 2021 May;87(10):e02690-20. PMC8117759, F10

Caption: Schematic model of gum arabic AGP metabolic pathway in B. longum JCM7052.
